Inter-Organ PTM communication mechanism diagram
PTM encoding: decoding the mechanisms of exercise-induced metabolic memory through spatiotemporal modification networks. Yinghao Shen, et al. Front Sports Act Living. 2026 Apr 28;8(NA). PMC13161094, F2

Inter-Organ PTM communication mechanism diagram. This figure illustrates the core pathway of exercise-induced inter-organ PTM communication between muscles and the liver: Exercise triggers skeletal muscle contraction to produce lactate, which is transported to the liver via the blood and taken up by hepatocytes. In the nucleus, lactate acts as a substrate to catalyze histone lysine lactylation (H3K18la), enhancing chromatin accessibility and activating the transcription of target genes related to gluconeogenesis (PEPCK) and lipid metabolism (FASN), ultimately regulating hepatic metabolic output to maintain systemic homeostasis. The dashed line represents the pathological correlation when modification is dysregulated, reflecting the potential role of this PTM communication pathway in metabolic diseases
